Valine, leucine and isoleucine biosynthesis

ModelSEED model template for Gram-positive bacteria, version 7. Each reaction is followed by the functional roles that bring it into a model.

NADH + CO2 + 2-Oxobutyrate <=> NAD + D-erythro-3-Methylmalate (rxn00735; conditional)
  requires: 3-isopropylmalate dehydrogenase (EC 1.1.1.85)
H2O + Citraconate <=> D-erythro-3-Methylmalate (rxn02751; conditional)
H2O + Acetyl-CoA + 3-Methyl-2-oxobutanoate => CoA + H+ + 2-Isopropylmalate (rxn00902; conditional)
  requires: 2-isopropylmalate synthase (EC 2.3.3.13)
H2O + Pyruvate + Acetyl-CoA => CoA + H+ + D-Citramalate (rxn05109; conditional)
  requires: (R)-citramalate synthase (EC 2.3.1.182)
D-Citramalate <=> H2O + Citraconate (rxn02749; conditional)
Pyruvate + L-Valine <=> L-Alanine + 3-Methyl-2-oxobutanoate (rxn00904; conditional)
  requires: Valine--pyruvate aminotransferase (EC 2.6.1.66)
H2O + NAD + L-Isoleucine <=> NADH + NH3 + H+ + 3MOP (rxn01573; conditional)
  requires: Branched-chain amino acid dehydrogenase [deaminating] (EC 1.4.1.9)(EC 1.4.1.23)
2-Isopropylmalate <=> H2O + 2-Isopropylmaleate (rxn02789; conditional)
  requires: 3-isopropylmalate dehydratase small subunit (EC 4.2.1.33) OR 3-isopropylmalate dehydratase large subunit (EC 4.2.1.33) OR 3-isopropylmalate dehydratase (EC 4.2.1.33)
3-Isopropylmalate <=> H2O + 2-Isopropylmaleate (rxn02811; conditional)
  requires: 3-isopropylmalate dehydratase small subunit (EC 4.2.1.33) AND 3-isopropylmalate dehydratase (EC 4.2.1.33) AND 3-isopropylmalate dehydratase large subunit (EC 4.2.1.33)
NAD + 3-Isopropylmalate <=> NADH + H+ + 2-isopropyl-3-oxosuccinate (rxn03062; conditional)
  requires: 3-isopropylmalate dehydrogenase (EC 1.1.1.85)
H+ + 2-isopropyl-3-oxosuccinate => CO2 + 4MOP (rxn01208; spontaneous)
NADP + 2,3-Dihydroxy-isovalerate <=> NADPH + H+ + 2-Oxo-3-hydroxyisovalerate (rxn03068; conditional)
  requires: Ketol-acid reductoisomerase (EC 1.1.1.86) OR Ketol-acid reductoisomerase (NADP(+)) (EC 1.1.1.86) OR Ketol-acid reductoisomerase (NAD(+)) (EC 1.1.1.382) OR Ketol-acid reductoisomerase (NAD(P)(+)) (EC 1.1.1.383)
NADP + 2,3-Dihydroxy-3-methylvalerate <=> NADPH + H+ + (R)-3-Hydroxy-3-methyl-2-oxopentanoate (rxn03435; conditional)
  requires: Ketol-acid reductoisomerase (EC 1.1.1.86) OR Ketol-acid reductoisomerase (NADP(+)) (EC 1.1.1.86) OR Ketol-acid reductoisomerase (NAD(P)(+)) (EC 1.1.1.383)
2-Aceto-2-hydroxybutanoate <=> (R)-3-Hydroxy-3-methyl-2-oxopentanoate (rxn03436; conditional)
  requires: Ketol-acid reductoisomerase (EC 1.1.1.86) OR Ketol-acid reductoisomerase (NADP(+)) (EC 1.1.1.86) OR Ketol-acid reductoisomerase (NAD(P)(+)) (EC 1.1.1.383)
2,3-Dihydroxy-3-methylvalerate => H2O + 3MOP (rxn03437; conditional)
  requires: Dihydroxy-acid dehydratase (EC 4.2.1.9)
Pyruvate + H+ + 2-Oxobutyrate => CO2 + 2-Aceto-2-hydroxybutanoate (rxn08043; conditional)
  requires: acetolactate synthase (EC 2.2.1.6) AND Acetolactate synthase large subunit (EC 2.2.1.6) AND Acetolactate synthase, catabolic (EC 2.2.1.6) AND Acetolactate synthase small subunit (EC 2.2.1.6)
2 Pyruvate + H+ => CO2 + (S)-2-Acetolactate (rxn15021; conditional)
  requires: Acetolactate synthase, catabolic (EC 2.2.1.6) AND Acetolactate synthase large subunit (EC 2.2.1.6) AND Acetolactate synthase small subunit (EC 2.2.1.6)
(R)-2,3-Dihydroxy-3-methylbutanoate => H2O + 3-Methyl-2-oxobutanoate (rxn15467; conditional)
  requires: Dihydroxy-acid dehydratase (EC 4.2.1.9)